Selenocysteinyl-tRNA(Sec) biosynthesis in Prosthecochloris aestuarii (strain DSM 271 / SK 413)

Class: Aminoacyl-tRNA biosynthesis

Sub-pathway: L-seryl-tRNA(Sec) from L-serine and tRNA(Sec)
Step 1 of 1: Serine--tRNA ligase, gene serS (Paes_0731), UniProt B4S6M3, EC 6.1.1.11
  tRNA(Ser) + L-serine + ATP = L-seryl-tRNA(Ser) + AMP + diphosphate + H(+) [RHEA:12292]
  tRNA(Sec) + L-serine + ATP = L-seryl-tRNA(Sec) + AMP + diphosphate + H(+) [RHEA:42580]
  Location: Cytoplasm
  Function: Catalyzes the attachment of serine to tRNA(Ser). Is also able to aminoacylate tRNA(Sec) with serine, to form the misacylated tRNA L-seryl-tRNA(Sec), which will be further converted into selenocysteinyl-tRNA(Sec).
  Evidence for the pathway: by sequence model
